Phenylalanyl-tRNA synthetase
Type: complex
Organism: Homo sapiens
Identifier: SIGNOR-C473
Members: FARSB, FARSA

Curated causal relations that act on it:
FARSA (Phenylalanine--tRNA ligase alpha subunit) is a component of Phenylalanyl-tRNA synthetase (complex).
  Evidence (PMID 20223217; Homo sapiens): Here we report crystal structure of hcPheRS complexed with phenylalanine at 3.3 Å resolution. An essential feature of hcPheRS is a novel fold formed by the N-terminal part of the α subunit, whose functional role in tRNAPhe binding and complex formation was studied by truncation mutagenesis. Phenylalanine activation and formation of Phe-tRNAPhe catalyzed by modified hcPheRS have been compared with those of the wild-type enzyme. HcPheRS is a heterotetramer built of two αβ heterodimers.

FARSB (Phenylalanine--tRNA ligase beta subunit) is a component of Phenylalanyl-tRNA synthetase (complex).
  Evidence (PMID 20223217; Homo sapiens): Here we report crystal structure of hcPheRS complexed with phenylalanine at 3.3 Å resolution. An essential feature of hcPheRS is a novel fold formed by the N-terminal part of the α subunit, whose functional role in tRNAPhe binding and complex formation was studied by truncation mutagenesis. Phenylalanine activation and formation of Phe-tRNAPhe catalyzed by modified hcPheRS have been compared with those of the wild-type enzyme. HcPheRS is a heterotetramer built of two αβ heterodimers.